Reaction: 2 NADP(+) (MNXM5) + CoA (MNXM727276) + a long-chain fatty alcohol (MNXM731259) = a long-chain fatty acyl-CoA (MNXM734221) + 2 NADPH (MNXM738702)
Not balanced or not checked.
Compounds:
- NADP(+) (MNXM5; chebi:58349), C21H25N7O17P3, charge -3, SMILES NC(=O)C1=CC=C[N+]([C@@H]2O[C@H](COP(=O)([O-])OP(=O)([O-])OC[C@H]3O[C@@H](N4C=NC5=C4N=CN=C5N)[C@H](OP(=O)([O-])[O-])[C@@H]3O)[C@@H](O)[C@H]2O)=C1
- CoA (MNXM727276; chebi:57287), C21H32N7O16P3S, charge -4, SMILES CC(C)(COP(=O)([O-])OP(=O)([O-])OC[C@H]1O[C@@H](N2C=NC3=C2N=CN=C3N)[C@H](O)[C@@H]1OP(=O)([O-])[O-])[C@@H](O)C(=O)NCCC(=O)NCCS
- a long-chain fatty alcohol (MNXM731259; metacycM:Long-chain-alcohols), C13H27O*, charge 0, SMILES [*]CCCCCCCCCCCCCO
- a long-chain fatty acyl-CoA (MNXM734221; metacycM:Long-Chain-Acyl-CoAs), C34H55N7O17P3S*, charge -4, SMILES [*]CCCCCCCCCCCCC(=O)SCCNC(=O)CCNC(=O)[C@H](O)C(C)(C)COP(=O)([O-])OP(=O)([O-])OC[C@H]1O[C@@H](N2C=NC3=C2N=CN=C3N)[C@H](O)[C@@H]1OP(=O)([O-])[O-]
- NADPH (MNXM738702; chebi:57783), C21H26N7O17P3, charge -4, SMILES NC(=O)C1=CN([C@@H]2O[C@H](COP(=O)([O-])OP(=O)([O-])OC[C@H]3O[C@@H](N4C=NC5=C4N=CN=C5N)[C@H](OP(=O)([O-])[O-])[C@@H]3O)[C@@H](O)[C@H]2O)C=CC1

The same reaction in each source database:
- MetaCyc: a long-chain fatty acyl-CoA + 2 NADPH + 2 H+ => a long-chain fatty alcohol + coenzyme A + 2 NADP+
- ModelSEED: 2 NADPH + 2 H+ + Long-Chain-Acyl-CoAs = 2 NADP + CoA + Long-chain-alcohols

Names: alcohol-forming fatty acyl-CoA reductase (NADPH)
EC numbers: 1.2.1.84 (alcohol-forming fatty acyl-CoA reductase (NADPH))
Source identifiers: MetaCyc RXN-9344, ModelSEED rxn40633
MetaNetX MNXR122766
